A home away from home: challenges and opportunities in engineering in vitro muscle satellite cell niches
A home away from home: challenges and opportunities in engineering in vitro muscle satellite cell niches. Benjamin D. Cosgrove, et al. Differentiation. ;78(2-3):185-194. PMC2801624, F1

Symmetric stem cell self-renewal leads to two daughter cells retaining stem cell function, and thus an expansion of the stem cell pool, which is necessary for tissue regeneration following injury or disease. In comparison, asymmetric stem cell self-renewal yields one daughter stem cell and one differentiated cell and therefore is sufficient to maintain the stem cell pool under homeostatic conditions (). While satellite cells could, in theory, arise from reversion of a differentiated cell back to a stem cell phenotype (), this schematic illustrates only the modes of quiescent satellite cell self-renewal supported by recent experimental findings using Cre-loxP-mediated cell lineage tracing (; ). In Myf5-Cre/ROSA26-YFP transgenic mice, cells that have expressed Myf5, a marker of satellite cell activation which is expressed concomitant with a substantial reduction in potential to contribute to muscle regeneration, express the fluorescent protein YFP. In myofibers isolated from these transgenic mice, quiescent Pax7+Myf5− satellite cells can give rise to either (i) two Pax7+Myf5− quiescent satellite cells (symmetric self-renewal); (ii) one Pax7+Myf5− quiescent satellite cell and one Pax7+Myf5+ activated satellite cell (asymmetric self-renewal); or (iii) two Pax7+Myf5+ activated satellite cells (commitment, not shown in diagram). Moreover, daughter cells from satellite cell divisions are orientated relative to the myofiber plasma membrane and basal lamina in a manner consistent with their commitment status. In the case of symmetric self-renewal, the two daughter quiescent satellite cells are in planar alignment with the myofiber and have been shown to localize components of the planar cell polarity pathway, including Vangl2, in a parallel pattern. In the case of asymmetric self-renewal, the quiescent daughter cell remains in contact with the basal lamina (basal position) and the activated daughter cell is adjacent to the myofiber plasma membrane (apical position), positioned for possible fusion with the myofiber. The apical activated satellite cells express the Notch ligand Delta-1 and basal quiescent satellite cells express the receptor Notch-3, suggesting that the more differentiated progeny activate Notch signaling in adjacent quiescent satellite cells that can contribute to maintenance of their quiescent state. Emerging evidence suggests that these modes of self-renewal are controlled by specific molecular components of the satellite cell niche (see ).

Automatic matches of the figure's words to Homo sapiens gene names (unchecked): VANGL2, NOTCH3, PAX7, MYF5
Automatic matches of the figure's words to Mus musculus gene names (unchecked): Vangl2, Notch3, Pax7, Myf5
